KIF3B (Homo sapiens): relations recorded in Comparative Toxicogenomics Database
Gene-to-gene relations here were derived automatically, often by joining two papers through a shared chemical. They need not mean that one gene acts on the other.

KIF3B has its state changed by AQP7 [PMID 11972053, 32406909]; AQP9 [PMID 11972053, 19341753, 32406909]; AS3MT [PMID 28537708, 32406909]; CTSL [PMID 23968587, 32406909]; GSTO1 [PMID 16930657, 32406909]; PNP [PMID 12928150, 19248796, 32406909]; SLCO1B1 [PMID 16479312, 32406909].
KIF3B is affected by aflatoxin B1 [PMID 21641981, 30157460]; arsenite(3-) [PMID 32406909]; benzo[a]pyrene [PMID 22316170, 27901495]; bisphenol A [PMID 31601247]; bisphenol F [PMID 31601247]; carbamazepine [PMID 25979313]; cisplatin [PMID 27392435]; copper(II) sulfate [PMID 19549813]; cyclosporin A [PMID 27989131]; formaldehyde [PMID 23649840]; hydrogen peroxide [PMID 21179406]; methyl methanesulfonate [PMID 23649840]; temozolomide [PMID 31758290]; uranium atom [PMID 15672453]; urethane [PMID 28818685]; valproic acid [PMID 15901671, 23179753, 25979313, 28001369, 29154799].
KIF3B is in a complex with G3BP1.